gibberellin biosynthesis III (early C-13 hydroxylation)

7 reactions in ModelSEED biochemistry, ordered through shared intermediates.

1. RXN1F-143.c (rxn26502): O2 + 2 H+ + Gibberellin A12 => H2O + Gibberellin A53
2. (gibberellin-44),2-oxoglutarate:oxygen oxidoreductase (rxn03453): O2 + 2-Oxoglutarate + Gibberellin A53 => CO2 + Succinate + Gibberellin A44 diacid. EC 1.14.11.-, 1.14.11.12
3. (Gibberellin-44),2-oxoglutarate:oxygen oxidoreductase (rxn02697): O2 + 2-Oxoglutarate + Gibberellin A44 diacid => H2O + CO2 + Succinate + Gibberellin 19. EC 1.14.11.12
4. RXN1F-101.c (rxn26499): O2 + 2-Oxoglutarate + Gibberellin 19 => CO2 + Succinate + H+ + GA17. EC 1.14.11.-
5. unnamed reaction (rxn42378): O2 + Gibberellin A12 + Reduced flavin <=> H2O + H+ + Gibberellin A53 + Flavin
6. RXN-6524.c (rxn24167): O2 + 2-Oxoglutarate + H+ + Gibberellin A44 diacid => H2O + CO2 + Succinate + GA38. EC 1.14.11.-
7. RXN1F-169.c (rxn26513): O2 + 2-Oxoglutarate + Gibberellin 19 => 2 CO2 + Succinate + H+ + Gibberellin 20. EC 1.14.11.-

Classes: Gibberellin and Gibberellin Precursor Biosynthesis; Diterpenoid Biosynthesis; Plant Hormone Biosynthesis; Hormone Biosynthesis; Terpenoid Biosynthesis; Secondary Metabolite Biosynthesis

Contained in: superpathway of gibberellin biosynthesis; Gibberellin biosynthesis